Organism: Acinetobacter baumannii (strain AB307-0294)

Member: tRNA-cytidine(32) 2-sulfurtransferase, gene ttcA (ABBFA_000820), UniProt B7GY44, EC 2.8.1.-
  cytidine(32) in tRNA + S-sulfanyl-L-cysteinyl-[cysteine desulfurase] + AH2 + ATP => 2-thiocytidine(32) in tRNA + L-cysteinyl-[cysteine desulfurase] + A + AMP + diphosphate + H(+) [RHEA:57048]
  Cofactors: Mg(2+), [4Fe-4S] cluster
  Location: Cytoplasm
  Evidence for the pathway: by sequence model

Pathway: tRNA modification in Acinetobacter baumannii (strain AB307-0294).
